Reaction: H+ + NADPH + O2 + 4-Bromophenol <-> H2O + NADP+ + 4-Bromophenol-2,3-epoxide (SABIO-RK)